STYXL1 (serine/threonine/tyrosine interacting-like 1)
Signalling relations curated in SPIKE. Organism: Homo sapiens.

Interacts with: SMC1A (IP) [PMID 17353931]; NEB (Y2H) [PMID 17145710]; PSPH (Y2H) [PMID 17145710, 17353931]; DDOST (Y2H) [PMID 17145710]; EHD4 (Y2H) [PMID 17145710, 17353931]; SRPRB (Y2H) [PMID 17145710]; TLE5 (Y2H) [PMID 17145710, 17353931]; ATXN10 (Y2H) [PMID 17145710, 17353931]; RPS29 (Y2H) [PMID 17145710, 17353931]